When muscle Ca2+ channels carry monovalent cations through gating pores: insights into the pathophysiology of type 1 hypokalaemic periodic paralysis
When muscle Ca2+ channels carry monovalent cations through gating pores: insights into the pathophysiology of type 1 hypokalaemic periodic paralysis. Bruno Allard, et al. J Physiol. 2018 Jun 1;596(11):2019-2027. PMC5983135, Figure 1

A, the α1 subunit of DHPR is composed of 4 membrane domains (I–IV) that each contain 6 transmembrane segments. The 4 membrane domains are organized to form a pore that conducts Ca2+ ions and opens in response to depolarization. Domain I has been omitted for the sake of clarity. In each domain, segment 4 is enriched with positively charged residues (+) that confer voltage dependence to the channel. B, replacement of the second basic residue by a histidine in the S4 segment of domain IV for the R1239H HypoPP1 mutation and of valine by a glutamate in the S3 segment of domain III for the V876E HypoPP1 mutation generate an inward gating pore current at negative voltages through a pathway located within the voltage‐sensing domain and distinct from the main Ca2+ conducting pore. The gating pore current was found to be carried by H+ and Na+ for the R1239H and the V876E HypoPP1 mutations, respectively (Fuster et al. , ).
